Neurod4 (MGI:MGI:108055)
Organism: Mus musculus
Type: Gene Ontology causal activity model

Annotated activities:
- Neurod4 acts causally upstream of or within neuroblast proliferation (occurs in rhombomere 4 ventricular layer; acts on population of neuroblast (sensu Vertebrata)) [PMID 15976074]
- Neurod4 acts causally upstream of or within neuron migration (occurs in facial ganglion; results in movement of motor neuron) [PMID 15976074]
- Neurod4 acts causally upstream of or within cell fate commitment (occurs in retina layer) [PMID 11032813]
- Neurod4 acts causally upstream of or within camera-type eye development (results in development of retina layer) [PMID 11861467]
- Neurod4 acts causally upstream of or within glial cell differentiation (occurs in rhombomere 4 ventricular layer; results in acquisition of features of oligodendrocyte) [PMID 15976074]
- Neurod4 acts causally upstream of or within Notch signaling pathway (occurs in rhombomere 4 ventricular layer) [PMID 15976074]
- Neurod4 acts causally upstream of or within neuron migration (occurs in trigeminal ganglion; results in movement of motor neuron) [PMID 15976074]
- Neurod4 acts causally upstream of or within neuron development (occurs in trigeminal ganglion; results in development of motor neuron) [PMID 15976074]